IKZF1 (IKAROS family zinc finger 1 (Ikaros))
Signalling relations curated in SPIKE. Organism: Homo sapiens.

Upstream: MYC inhibits (-) IKZF1 by transcription regulation. MYC putative target genes [Zeller 2006, PMID 17093053]
Interacts with: HDAC1 (IP) [PMID 16189514]; CTBP1 (IP) [PMID 16713569]; TBP (IP) [PMID 16713569]; SAP18 (IP) [PMID 16189514]; IKZF2 (IP) [PMID 16189514]; UBE2I (IP) [PMID 16189514, 16713569]; RBBP8 (IP) [PMID 11959865, 16189514]; AP2M1 (IP) [PMID 16189514, 16713569]